Reaction class: C1b-C1c:*-O1a:C1d+C6a-C1c+C6a; C1d-C1c:O1a-*:C1b+C1c+C6a-C1c+C1c+C6a; O1a-O1a:C1d+*-*+C1c:*-*
KEGG reaction class RC03072 (atom-type changes at the reaction centre, the different atoms and the matched atoms)

## Substrate-product pairs
alpha-Isopropylmalate / (2R,3S)-3-Isopropylmalate

## Reactions
(2R,3S)-3-Isopropylmalate <=> alpha-Isopropylmalate (R10170)

## Pathways
2-Oxocarboxylic acid metabolism (rn01210)
Biosynthesis of amino acids (rn01230)

## Orthologs
3-isopropylmalate dehydratase [EC:4.2.1.33] (K01702)
3-isopropylmalate/(R)-2-methylmalate dehydratase large subunit [EC:4.2.1.33 4.2.1.35] (K01703)
3-isopropylmalate/(R)-2-methylmalate dehydratase small subunit [EC:4.2.1.33 4.2.1.35] (K01704)
3-isopropylmalate/methylthioalkylmalate dehydratase small subunit [EC:4.2.1.33 4.2.1.170] (K21359)
